EC 1.1.1.211: long-chain-3-hydroxyacyl-CoA dehydrogenase (BRENDA) (part 1 of 2)
Reaction: a long-chain (S)-3-hydroxyacyl-CoA + NAD+ = a long-chain 3-oxoacyl-CoA + NADH + H+
Class: Oxidoreductases > Acting on the CH-OH group of donors > With NAD+ or NADP+ as acceptor
Synonyms: 2-enoyl-CoA hydratase/3-hydroxyacyl-CoA dehydrogenase/3-oxoacyl-CoA thiolase, 3-hydroxyacyl-CoA dehydrogenase, beta-hydroxyacyl-CoA dehydrogenase, enoyl-coenzyme A (CoA) hydratase/3-hydroxyacyl-CoA dehydrogenase/3-ketoacyl-CoA thiolase trifunctional protein, HADHA, LCHAD, LHCAD, long chain 3-hydroxyacyl-CoA dehydrogenase, long chain fatty acid oxidase, long-chain 3-hydroxy acyl-CoA dehydrogenase, long-chain 3-hydroxy-acyl-CoA dehydrogenase, long-chain 3-hydroxyacyl coenzyme A dehydrogenase, long-chain 3-hydroxyacyl-CoA dehydrogenase, long-chain L-3 hydroxyacyl-CoA dehydrogenase, mitochondrial trifunctional protein, More, MTP
KEGG pathways: Biosynthesis of secondary metabolites; Fatty acid degradation; Fatty acid elongation; alpha-Linolenic acid metabolism
MetaCyc pathways: (8E,10E)-dodeca-8,10-dienol biosynthesis; Spodoptera littoralis pheromone biosynthesis; fatty acid beta-oxidation I (generic); fatty acid beta-oxidation II (plant peroxisome); fatty acid beta-oxidation VI (mammalian peroxisome); fatty acid beta-oxidation VII (yeast peroxisome); fatty acid salvage; methyl ketone biosynthesis (engineered); oleate beta-oxidation; pyruvate fermentation to hexanol (engineered)
BRENDA pathways: lipid metabolism; tryptophan metabolism

Protein:
- Rattus norvegicus, Homo sapiens, Mus musculus [El-Fakhri 1982, Carpenter 1992a, Middleton 1994, Carpenter 1992b, Jones 2004, Rakheja 2002, Gillingham 2005, Oey 2005, Law 2007, Kong 2007, Park 2009, Griffin 2012, Han 2015, Stinton 2021, Khare 2020]
- neonatal; Oryctolagus cuniculus [El-Fakhri 1982]
- HADHA (P40939); Homo sapiens [Malvagia 2015, Polinati 2015, Haglind 2015, Erdol 2016, Anderson 2013, Khare 2020]
- Hadha (Q64428); Rattus norvegicus, Rattus norvegicus Wistar [Uchida 1992, Tonin 2014, Hickmann 2015, Cecatto 2015, Tonin 2013, Cecatto 2016]
- PP_2047 (Q88L88); Pseudomonas putida, Pseudomonas putida KT 2240 [Ma 2009]

Natural substrates and products:
- LCHAD and mitochondrial trifunctional protein, EC 4.2.1.17, deficiency can lead to retinopathy and peripheral neuropathy; Homo sapiens [Oey 2005]
- mutational LCHAD deficiency leads to accumulation of long-chain 3-hydroxyacylcarnitines and the severe chorioretinopathy, retinal phenotypes in enzyme deficient children, the progression of the disease can be prevented by a dietary therapy including supplementation with docosahexaenoic acid, DHA, overview; Homo sapiens [Gillingham 2005]
- mutational enzyme deficiency may lead to acute fatty liver in pregnancy, a serious, often lethal hepatic disorder, overview; Homo sapiens [Kong 2007]
- trifunctional, membrane bound, beta-oxidation enzyme; Homo sapiens [Carpenter 1992a, Carpenter 1992b]
- a long-chain (S)-3-hydroxyacyl-CoA + NAD+ -> a long-chain 3-oxoacyl-CoA + NADH + H+; Rattus norvegicus, Rattus norvegicus Wistar, Homo sapiens [Tonin 2014, Hickmann 2015, Cecatto 2015, Tonin 2013, Anderson 2013, Stinton 2021]

Substrates and products:
- has also enoyl-CoA-hydratase activity; Rattus norvegicus, Oryctolagus cuniculus, Homo sapiens [El-Fakhri 1982, Carpenter 1992b]
- has also enoyl-CoA-hydratase activity; product: has also 3-ketoacyl-CoA thiolase activity; Homo sapiens [Carpenter 1992a]
- 3-hydroxyoctanoyl-CoA + NAD+ -> 3-ketooctanoyl-CoA + NADH; Homo sapiens [Carpenter 1992a]
- 3-ketohexadecanoyl-CoA + NADH -> 3-hydroxyhexadecanoyl-CoA + NAD+; Rattus norvegicus, Oryctolagus cuniculus, Homo sapiens [El-Fakhri 1982, Carpenter 1992a, Uchida 1992, Carpenter 1992b]
- 3-ketohexanoyl-CoA + NADH -> 3-hydroxyhexanoyl-CoA + NAD+; Rattus norvegicus, Oryctolagus cuniculus, Homo sapiens [El-Fakhri 1982, Carpenter 1992a, Carpenter 1992b]
- 3-oxodecanoyl-CoA + NADH -> 3-hydroxydecanoyl-CoA + NAD+; Rattus norvegicus, Oryctolagus cuniculus, Homo sapiens [El-Fakhri 1982, Carpenter 1992a, Carpenter 1992b]
- acetoacetyl-CoA + NADH + H+ -> 3-hydroxybutyryl-CoA + NAD+; Rattus norvegicus, Oryctolagus cuniculus [El-Fakhri 1982]

Cofactors:
- NAD+; Rattus norvegicus, Oryctolagus cuniculus, Homo sapiens, Mus musculus [El-Fakhri 1982, Carpenter 1992a, Carpenter 1992b, Griffin 2012, Tonin 2014, Hickmann 2015, Cecatto 2015, Tonin 2013, Anderson 2013, Stinton 2021, Khare 2020]
- NADH; Rattus norvegicus, Oryctolagus cuniculus, Homo sapiens [El-Fakhri 1982, Carpenter 1992a, Uchida 1992, Carpenter 1992b]

Activators (+):
- defatted serum albumin (only with long-chain e.g. C16 3-ketoacyl-CoA, in concentrations lower than 0.6 mg/ml); Rattus norvegicus, Oryctolagus cuniculus [El-Fakhri 1982]

Inhibitors (-):
- defatted serum albumin (only with long-chain e.g. C16 3-ketoacyl-CoA, in concentrations higher than 0.6 mg/ml); Oryctolagus cuniculus, Rattus norvegicus [El-Fakhri 1982]

KM:
- 0.05 mM for NADH; Rattus norvegicus [Uchida 1992]
- 0.06 mM for NAD+; Rattus norvegicus [Uchida 1992]

Specific activity:
- it is specific for long chain substrate and has maximum activity with 3-ketodecanoyl-CoA and 3-ketotetradecanoyl-CoA; Homo sapiens [Carpenter 1992b]
- it is specific for long chain substrate and has maximum activity with 3-ketohexadecanoyl-CoA; Rattus norvegicus, Oryctolagus cuniculus [El-Fakhri 1982]
- no activity with acetoacetyl-CoA; Homo sapiens [Carpenter 1992a, Carpenter 1992b]
- 15-35 µmol/min/mg (3-ketohexadecanoyl-CoA reduction); Homo sapiens [Carpenter 1992a]
- 16.3 µmol/min/mg (3-ketohexadecanoyl-CoA reduction); Homo sapiens [Carpenter 1992a]
- 3.2-7.4 µmol/min/mg (3-hydroxyoctanoyl-CoA oxidation); Homo sapiens [Carpenter 1992a]
- 30.4 µmol/min/mg (3-ketohexadecanoyl-CoA reduction); Homo sapiens [Carpenter 1992a]

Function:
- malfunction (Long-chain 3-hydroxylated fatty acids (LCHFA) accumulate in long-chain 3-hydroxy-acyl-CoA dehydrogenase (LCHAD) and mitochondrial trifunctional protein (MTP) deficiencies. 3-Hydroxytetradecanoic acid (3 HTA) reduces mitochondrial membrane potential, NAD(P)H levels, Ca2+ retention capacity and ATP content, besides inducing swelling, cytochrome c release and H2O2 production in Ca2+-loaded mitochondrial preparations. Cyclosporine A plus ADP, as well as ruthenium red, a Ca2+ uptake blocker, prevent these effects, suggesting the involvement of the mitochondrial permeability transition pore (mPTP) and an important role for Ca2+, respectively. 3-Hydroxydodecanoic and 3-hydroxypalmitic acids, that also accumulate in LCHAD and MTP deficiencies, similarly induce mitochondrial swelling and decrease ATP content, but to a variable degree pending on the size of their carbon chain. Pathological neurological phenotype, detailed overview); Rattus norvegicus [Tonin 2014]
- malfunction (a patient with hemophagocytic lymphohistiocytosis and LCHAD deficiency suffers pancytopenia, liver failure, and rhabdomyolysis. LCHAD deficiency, especially in 1 to 6 months old infants with laboratory findings of hypoglycemia, metabolic acidosis, and elevated creatine kinase, may also have hemophagocytic lymphohistiocytosis (HLH), a secondary HLH may develop in patients with LCHAD deficiency); Homo sapiens [Erdol 2016]
- malfunction (analysis of the effects of the major long-chain monocarboxylic 3-hydroxylated fatty acids (LCHFA) accumulating in the disorders mitochondrial trifunctional protein (MTP) and long-chain 3-hydroxy-acyl-CoA dehydrogenase (LCHAD) deficiencies, namely 3-hydroxytetradecanoic (3HTA) and 3-hydroxypalmitic (3HPA) acids, on important mitochondrial functions in rat skeletal muscle mitochondria 3HTA and 3HPA markedly increases resting and decrease ADP-stimulated and CCCP-stimulated (uncoupled) respiration. 3HPA provokes similar effects in permeabilized skeletal muscle fibers, validating the results obtained in purified mitochondria. 3HTA and 3HPA markedly diminish mitochondrial membrane potential, NAD(P)H content, and Ca2+ retention capacity in Ca2+-loaded mitochondria. Mitochondrial permeability transition (mPT) induction probably underlies these effects since they are totally prevented by cyclosporin A and ADP. In contrast, the dicarboxylic analogue of 3HTA does not alter the tested parameters. 3HTA and 3HPA behave as metabolic inhibitors, uncouplers of oxidative phosphorylation and mPT inducers in skeletal muscle. The pathomechanisms disrupting mitochondrial homeostasis may be involved in the muscle alterations characteristic ofMTP and LCHAD deficiencies); Rattus norvegicus [Cecatto 2016]
- malfunction (children with long-chain 3-hydroxyacyl-CoA dehydrogenasedeficiency (LCHAD) have a defect in the degradation of long-chain fatty acids and are at risk of hypoketotic hypoglycemia and insufficient energy production as well as accumulation of toxic fatty acid intermediates. lipolysis and accumulation of long chain acylcarnitines occurs before hypoglycemia in fasting children with LCHAD, which may indicate more limited fasting tolerance than previously suggested, phenotypes, overview. Early and increased lipolysis and accumulation of long chain acylcarnitines after 4 h of fasting, albeit no patients developed hypoglycemia); Homo sapiens [Haglind 2015]
- malfunction (defects in long-chain 3-hydroxy acyl-CoA dehydrogenase lead to hepatocellular carcinoma); Homo sapiens [Khare 2020]
- malfunction (effects of long-chain 3-hydroxylated fatty acids (LCHFA) that accumulate in LCHAD deficiency on liver bioenergetics in mitochondrial preparations from young rats: 3-hydroxytetradecanoic (3HTA) and 3-hydroxypalmitic (3HPA) acids, the monocarboxylic acids that are found at the highest tissue concentrations in this disorder, act as metabolic inhibitors and uncouplers of oxidative phosphorylation. These fatty acids decrease ADP-stimulated and uncoupled respiration, mitochondrial membrane potential and NAD(P)H content, and, in contrast, increased resting respiration. 3HTA and 3HPA markedly reduce Ca2+ retention capacity and induce swelling in C2+-loaded mitochondria. The effects are mediated by mitochondrial permeability transition (MPT) induction since they are totally prevented by the classical MPT inhibitors cyclosporin A and ADP, as well as by ruthenium red, a Ca2+ uptake blocker. Long-chain monocarboxylic 3-hydroxylated fatty acids alter oxygen consumption in liver mitochondria. The major monocarboxylic LCHFA accumulating in LCHAD deficiency disrupt energy mitochondrial homeostasis in the liver leading to liver dysfunction); Rattus norvegicus [Hickmann 2015]
- malfunction (enzyme exon 15 deletion is embryonic lethal to the homozygous mice whereas heterozygous mice develop significant hepatic steatosis starting at young age (3 months old) and hepatocellular carcinoma at older age (more than13 months old) without any evidence of fibrosis or cirrhosis); Mus musculus [Khare 2020]
- malfunction (long-chain 3-hydroxy fatty acids accumulating in long-chain 3-hydroxyacyl-CoA dehydrogenase and mitochondrial trifunctional protein deficiencies uncouple oxidative phosphorylation in heart mitochondria. Cardiomyopathy is a common clinical feature of some inherited disorders of mitochondrial fatty acid beta-oxidation including mitochondrial trifunctional protein (MTP) and isolated long-chain 3-hydroxyacyl-CoA dehydrogenase (LCHAD) deficiencies. 3-Hydroxytetradecanoic (3HTA) and 3-hydroxypalmitic (3HPA) acids increase resting respiration and diminish the respiratory control and ADP/O ratios using glutamate/malate or succinate as substrates. 3-hydroxydodecanoic (3HDDA), 3HTA and 3HPA decrease DELTAPsi, the matrix NAD(P)H pool, and hydrogen peroxide production. These fatty acids behave as uncouplers of oxidative phosphorylation. 3HTA-induced uncoupling-effect is not mediated by the adenine nucleotide translocator and that this fatty acid induced the mitochondrial permeability transition pore opening in calcium-loaded organelles since cyclosporin A prevents the reduction of mitochondrial DELTAPsi and swelling provoked by 3HTA); Rattus norvegicus [Tonin 2013]
- malfunction (long-chain 3-hydroxyacyl-CoA dehydrogenase deficiency (LCHADD) and trifunctional protein (TFP) deficiency are accompanied by increased levels of 3-hydroxypalmitoleoyl-carnitine combined with other hydroxylated long chain acylcarnitines, analysis of acylcarnitine profile of two LCHADD patients, overview. Patients with propionic acidemia (PA) or methylmalonic acidemia (MMA) also show high levels of 3-hydroxypalmitoleoyl-carnitine and heptadecanoylcarnitine); Homo sapiens [Malvagia 2015]
- malfunction (long-chain 3-hydroxyacyl-CoA dehydrogenase deficiency is characterized by lethargy, hypoglycemia, hypotonia, cardiomyopathy, and acute metabolic crisis); Homo sapiens [Stinton 2021]
- malfunction (long-chain 3-hydroxyacyl-CoA dehydrogenase, LCHAD, deficiency is a defect of the TFP complex caused by a mutation in the HADHA gene on short arm of chromosome 2 (2p23). The most common mutation (1528G.C, G510Q) is responsible for at least one allele in 60100 percent of individuals with LCHAD deficiency. LCHAD and TFP deficiencies are caused by different genetic mutations in the same protein, mitochondrial trifunctional protein (MTFP). Long-chain fatty acids are broken down by the MTFP after initial metabolism by very long-chain acyl-CoA dehydrogenase. In individuals with LCHAD deficiency, there is one enzymatic defect (3-hydroxylacyl-CoA dehydrogenase) which results in accumulation of long-chain hydroxylacylcarnitines. In TFP deficiency, the process of the b-oxidation includes defects in three enzymes, enoyl-CoA hydratase, 3-hydroxyl-CoA dehydrogenase (LCHAD), and 3-ketothiolase, which results in accumulation of mixed, long-chain acylcarnitine species. Although disorders of trifunctional protein (TFP) complex including longchain 3-hydroxyacyl-CoA dehydrogenase (LCHAD) and mitochondrial TFP deficiencies are extremely rare, the combined incidence of mitochondrial fatty acid disorders is quite frequent. With the expansion of newborn screening, what were once considered uncommon disorders are being identified with increasing frequency in asymptomatic infants. Infants with inborn errors of metabolism can present with breathing difficulties, acidosis (or alkalosis), and hypoglycemia, phenotype, detailed overview); Homo sapiens [Anderson 2013]
- malfunction (mitochondrial trifunctional protein and long-chain 3-hydroxyacyl-CoA dehydrogenase deficiencies are fatty acid oxidation disorders biochemically characterized by tissue accumulation of long-chain fatty acids and derivatives, including the monocarboxylic long-chain 3-hydroxy fatty acids (LCHFAs) 3-hydroxytetradecanoic acid (3HTA) and 3-hydroxypalmitic acid (3HPA). Deregulation of mitochondrial functions can be provoked by long-chain fatty acid accumulating in long-chain 3-hydroxyacyl-CoA dehydrogenase and mitochondrial permeability transition deficiencies in rat heart. 3HTA and 3HPA significantly decrease mitochondrial membrane potential, the matrix NAD(P)H pool and Ca2+ retention capacity, and also induced mitochondrial swelling. These fatty acids also provoke a marked decrease of ATP production reflecting severe energy dysfunction. 3HTA-induced mitochondrial alterations are completely prevented by the classical mitochondrial permeability transition (mPT) inhibitors cyclosporin A and ADP, as well as by ruthenium red, a Ca2+ uptake blocker, indicating that LCHFAs induce Ca2+-dependent mPT pore opening. Comparison of the susceptibility of heart and brain to the toxic effects of these hydroxylated fatty acids, phenotypes, overview); Rattus norvegicus [Cecatto 2015]
- malfunction (the common homozygous mutation in the trifunctional protein alpha-subunit gene HADHA (hydroxyacyl-CoA dehydrogenase), c.1528G>C, affects the long chain 3-hydroxyacyl-CoA dehydrogenase (LCHAD) activity of trifunctional protein and causes blindness in infancy. LCHAD deficiency patient retinal pigment epithelia have intense cytoplasmic neutral lipid accumulation, and lipidomic analysis reveals an increased triglyceride accumulation. Patient retinal pigment epithelia are small and irregular in shape, and their tight junctions are disorganized. Their ultratructure shows decreased pigmentation, few melanosomes, and more melanolysosomes. Early pathogenic changes in LCHADD retinopathy occur with robust lipid accumulation, inefficient pigmentation that is evident soon after differentiation, and a defect in forming tight junctions inducing apoptosis. LCHADD-retinal pigment epithelia are an important model for mitochondrial trifunctional protein (TFP) retinopathy); Homo sapiens [Polinati 2015]
- malfunction (the placenta of an 8-month-old child diagnosed with long-chain 3-hydroxyacyl coenzyme A dehydrogenase (LCHAD) deficiency shows maternal floor infarction/massive perivillous fibrin, MFI/MPVFD, phenotype, overview); Homo sapiens [Griffin 2012]
- metabolism (the mitochondrial trifunctional protein (MTP) is an enzymatic complex associated with the inner mitochondrial membrane and participates in the beta-oxidation of long-chain fatty acids. MTP comprises the activities of 3-hydroxyacyl-CoA dehydrogenase (LCHAD), 2-enoyl-CoA hydratase and 3-oxoacyl-CoA thiolase (LKAT)); Rattus norvegicus [Tonin 2013]
- physiological function (long-chain 3-hydroxy-acyl-CoA dehydrogenase (LCHAD) is part of the mitochondrial trifunctional protein (MTP) complex that also comprises other two enzyme activities, long-chain enoyl-CoA hydratase and long-chain ketoacyl-CoA thiolase (LCKT). This complex is responsible for mitochondrial oxidation of long-chain fatty acids (LCFA)); Rattus norvegicus [Tonin 2014]

Expression:
- down-regulated (in hepatocarcinoma, there is a significant downregulation of enzyme transcripts as compared to controls); Homo sapiens [Khare 2020]
- down-regulated (nickel strongly represses mitochondrial fatty acid oxidation, the pathway by which fatty acids are catabolized for energy, in both primary human lung fibroblasts and mouse embryonic fibroblasts); Rattus norvegicus [Tonin 2014]
- the enzyme is expressed and distributed widely in maternal and fetal tissues during the middle trimester (up-regulated); Mus musculus [Han 2015]

Localisation:
- mitochondrial inner membrane; Rattus norvegicus, Oryctolagus cuniculus [El-Fakhri 1982]
- mitochondrial membrane; Homo sapiens [Middleton 1994]
- mitochondrion; Rattus norvegicus, Homo sapiens [Uchida 1992, Law 2007, Kong 2007, Griffin 2012, Tonin 2014, Hickmann 2015, Cecatto 2015, Polinati 2015, Tonin 2013, Cecatto 2016]

Source tissue:
- long-chain fatty acid oxidation during fetal and early human development, overview; Homo sapiens [Oey 2005]
- brain; Rattus norvegicus [Tonin 2014, Cecatto 2015]
- brain (adult and fetal); Homo sapiens [Oey 2005]
- brown adipose tissue; Oryctolagus cuniculus [El-Fakhri 1982]
- cerebral cortex; Rattus norvegicus [Tonin 2014]
- embryo; Homo sapiens [Oey 2005]
- fibroblast; Homo sapiens [Law 2007, Stinton 2021]
- fibroblast (skin fibroblast); Homo sapiens [Jones 2004]
- gonad (fetal, strong expression); Homo sapiens [Oey 2005]
- gut epithelium (developing, fetal, strong expression); Homo sapiens [Oey 2005]
- heart; Rattus norvegicus, Mus musculus [El-Fakhri 1982, Cecatto 2015, Tonin 2013, Han 2015]
- heart (adult and fetal, strong expression in the myocard tissue, but not in vessels); Homo sapiens [Oey 2005]
- hepatoma cell; Homo sapiens [Khare 2020]
- kidney; Rattus norvegicus, Mus musculus [El-Fakhri 1982, Han 2015]
- liver; Rattus norvegicus, Homo sapiens, Mus musculus [El-Fakhri 1982, Carpenter 1992a, Middleton 1994, Uchida 1992, Carpenter 1992b, Kong 2007, Hickmann 2015, Han 2015, Khare 2020]
- liver (adult and fetal); Homo sapiens [Oey 2005]
- lung; Mus musculus [Han 2015]
- lymphocyte; Homo sapiens [Stinton 2021]
- metanephros (fetal, strong expression); Homo sapiens [Oey 2005]
- myocardium; Mus musculus [Han 2015]
- neural retina; Mus musculus [Han 2015]
- neuron (adult and fetal); Homo sapiens [Oey 2005]
- placenta; Homo sapiens, Mus musculus [Rakheja 2002, Han 2015]
- placental labyrinth; Mus musculus [Han 2015]
- pulmonary epithelium; Mus musculus [Han 2015]
- renal glomerulus; Mus musculus [Han 2015]
- renal tubule; Mus musculus [Han 2015]
- retina (neural, developing); Homo sapiens [Oey 2005]
- retinal pigment epithelium (retinal pigment epithelial monolayers are constructed by human induced pluripotent stem cell retina technology); Homo sapiens [Polinati 2015]
- skeletal muscle; Homo sapiens, Rattus norvegicus [Oey 2005, Cecatto 2016]
- skin; Homo sapiens [Law 2007]
- spongiotrophoblast; Mus musculus [Han 2015]

Variants:
- identifications of gestation infant mutations in LCHAD, the placentas with maternal floor infarction/massive perivillous fibrin phenotype, MFI/MPVFD, demonstrate heterozygous mutations in the LCHAD gene, phenotypes, overview; Homo sapiens [Griffin 2012]
- mutations, e.g. C901G, C1528G, or deletion of nucleotides 274 to 278, involved in development of the severe chorioretinopathy in humans which show only residual or no remaining enzyme activity, retinal phenotypes in enzyme deficient children, overview; Homo sapiens [Gillingham 2005]
- when gene encoding 3-hydroxyacyl-CoA dehydrogenase is partially or completely deleted, the polyhydroxyalkanoate accumulated has only two different monomer structures dominated by a monomer of the same chain length as that of the fatty acids fed and another monomer two carbon atoms shorter. Disruption of the 3-hydroxyacyl-CoA dehydrogenase gene dramatically reduces conversion of S-3-OH-acyl-CoA to ketoacyl-CoA, resulting in reduced beta-oxidation flux, thus, leading to the accumulation of other intermediates including enoyl-CoA which are used by the bacteria to synthesize polyhydroxyalkanoate; Pseudomonas putida [Ma 2009]
- E510Q (naturally occuring common homozygous mutation in the trifunctional protein alpha-subunit gene HADHA (hydroxyacyl-CoA dehydrogenase), c.1528G>C, affects the long chain 3-hydroxyacyl-CoA dehydrogenase (LCHAD) activity of trifunctional protein and causes blindness in infancy due to LCHAD deficiency in the retinal pigment epithelium, phenotype, overview); Homo sapiens [Polinati 2015]
- E510Q (naturally occuring mutation responsible for LCHAD deficiency); Homo sapiens [Erdol 2016]
- G1528C (a common polymorphism, which is probably not involved in enzyme deficiency in acute fatty liver in pregnancy); Homo sapiens [Kong 2007]
- Q358K (heterozygous mutation in exon 11, 1072C/A, a naturally mutation occuring in the LCHAD coding region, HADHA, causing growth-restriction in a 25-4/7 week gestation female infant); Homo sapiens [Griffin 2012]

Subunits:
- enzyme is part of mitochondrial trifunctional protein MTP. Mitochondrial trifunctional protein is a heterocomplex composed of 4 alpha-subunits containing long-chain 2,3-enoyl-CoA hydratase and long-chain 3-hydroxyacyl CoA dehydrogenase activity, and 4 beta-subunits that harbor long-chain 3-ketoacyl-CoA thiolase activity; Homo sapiens [Park 2009]
- the enzyme activity is performed by the alpha-subunit of mitochondrial tri-functional protein, overview; Homo sapiens [Kong 2007]
- octamer (alpha4beta4, 4 * 79000 + 4 * 51000, SDS-PAGE); Rattus norvegicus [Uchida 1992]
- tetramer (alpha2,beta2, 1 * 71000 + 1 * 47000, SDS-PAGE); Homo sapiens [Carpenter 1992a]

Molecular weight:
- 186000 Da (liver, gel filtration); Rattus norvegicus [El-Fakhri 1982]
- 230000 Da (liver, gel filtration); Homo sapiens [Carpenter 1992a]
- 460000 Da (gel filtration); Rattus norvegicus [Uchida 1992]
- 47000 Da (alpha2,beta2, 1 * 71000 + 1 * 47000, SDS-PAGE); Homo sapiens [Carpenter 1992a]
- 51000 Da (alpha4beta4, 4 * 79000 + 4 * 51000, SDS-PAGE); Rattus norvegicus [Uchida 1992]
- 71000 Da (alpha2,beta2, 1 * 71000 + 1 * 47000, SDS-PAGE); Homo sapiens [Carpenter 1992a]
- 79000 Da (alpha4beta4, 4 * 79000 + 4 * 51000, SDS-PAGE); Rattus norvegicus [Uchida 1992]

References:
[El-Fakhri 1982] El-Fakhri, M.; Middleton, B. The existence of an inner-membrane-bound, long acyl-chain-specific 3-hydroxyacyl-CoA dehydrogenase in mammalian mitochondria (1982), Biochim. Biophys. Acta, 713, 270-279.
[Carpenter 1992a] Carpenter, K.; Pollitt, R.J.; Middleton, B. Human liver long-chain 3-hydroxyacyl-coenzyme A dehydrogenase is a multifunctional membrane-bound beta-oxidation enzyme of mitochondria (1992), Biochem. Biophys. Res. Commun., 183, 443 - 448.
[Middleton 1994] Middleton, B. The mitochondrial long-chain trifunctional enzyme: 2-enoyl-CoA hydratase, 3-hydroxyacyl-CoA dehydrogenase and 3-oxoacyl-CoA thiolase (1994), Biochem. Soc. Trans., 22, 427-431.
[Uchida 1992] Uchida, Y.; Izai, K.; Orii, T.; Hashimoto, T. Novel fatty acid beta-oxidation enzymes in rat liver mitochondria. II. Purification and properties of enoyl-coenzyme A (CoA) hydratase/3-hydroxyacyl-CoA dehydrogenase/3-ketoacyl-CoA thiolase trifunctional protein (1992), J. Biol. Chem., 267, 1034-1041.
[Carpenter 1992b] Carpenter, K.; Pollitt, R.J.; Middleton, B. A unique, membrane-bound, multifunctional enzyme from human liver mitochondria catalysing three steps of fatty acid beta-oxidation (1992), Biochem. Soc. Trans., 21, 35S.
[Jones 2004] Jones, P.M.; Butt, Y.M.; Bennett, M.J. Effects of odd-numbered medium-chain fatty acids on the accumulation of long-chain 3-hydroxy-fatty acids in long-chain L-3-hydroxyacyl CoA dehydrogenase and mitochondrial trifunctional protein deficient skin fibroblasts (2004), Mol. Genet. Metab., 81, 96-99.
[Rakheja 2002] Rakheja, D.; Bennett, M.J.; Foster, B.M.; Domiati-Saad, R.; Rogers, B.B. Evidence for fatty acid oxidation in human placenta, and the relationship of fatty acid oxidation enzyme activities with gestational age (2002), Placenta, 23, 447-450.
[Gillingham 2005] Gillingham, M.B.; Weleber, R.G.; Neuringer, M.; Connor, W.E.; Mills, M.; van Calcar, S.; Ver Hoeve, J.; Wolff, J.; Harding, C.O. Effect of optimal dietary therapy upon visual function in children with long-chain 3-hydroxyacyl CoA dehydrogenase and trifunctional protein deficiency (2005), Mol. Genet. Metab., 86, 124-133.
[Oey 2005] Oey, N.A.; den Boer, M.E.; Wijburg, F.A.; Vekemans, M.; Auge, J.; Steiner, C.; Wanders, R.J.; Waterham, H.R.; Ruiter, J.P.; Attie-Bitach, T. Long-chain fatty acid oxidation during early human development (2005), Pediatr. Res., 57, 755-759.
[Law 2007] Law, L.K.; Tang, N.L.; Hui, J.; Ho, C.S.; Ruiter, J.; Fok, T.F.; Wanders, R.J.; Lam, C.W. A novel functional assay for simultaneous determination of total fatty acid beta-oxidation flux and acylcarnitine profiling in human skin fibroblasts using (2)H(31)-palmitate by isotope ratio mass spectrometry and electrospray tandem mass spectrometry (2007), Clin. Chim. Acta, 382, 25-30.
[Kong 2007] Kong, X.F.; Zhang, X.X.; Yu, Y.Y.; Shi, Q.; La, D.D.; Zhu-Ge, C.D.; Deng, L.; Gong, Q.M.; Shen, B.Y.; Peng, C.H.; Li, H.W. No mutation was found in the alpha-subunit of the mitochondrial tri-functional protein in one patient with severe acute fatty liver of pregnancy and her relatives (2007), J. Gastroenterol. Hepatol., 22, 2107-2111.
[Ma 2009] Ma, L.; Zhang, H.; Liu, Q.; Chen, J.; Zhang, J.; Chen, G.Q. Production of two monomer structures containing medium-chain-length polyhydroxyalkanoates by beta-oxidation-impaired mutant of Pseudomonas putida KT2442 (2009), Biores. Technol., 100, 4891-4894.
[Park 2009] Park, H.D.; Kim, S.R.; Ki, C.S.; Lee, S.Y.; Chang, Y.S.; Jin, D.K.; Park, W.S. Two novel HADHB gene mutations in a Korean patient with mitochondrial trifunctional protein deficiency (2009), Ann. Clin. Lab. Sci., 39, 399-404.
[Griffin 2012] Griffin, A.C.; Strauss, A.W.; Bennett, M.J.; Ernst, L.M. Mutations in long-chain 3-hydroxyacyl coenzyme A dehydrogenase are associated with placental maternal floor infarction/massive perivillous fibrin deposition (2012), Pediatr. Dev. Pathol., 15, 368-374.
[Tonin 2014] Tonin, A.M.; Amaral, A.U.; Busanello, E.N.; Gasparotto, J.; Gelain, D.P.; Gregersen, N.; Wajner, M. Mitochondrial bioenergetics deregulation caused by long-chain 3-hydroxy fatty acids accumulating in LCHAD and MTP deficiencies in rat brain: a possible role of mPTP opening as a pathomechanism in these disorders? (2014), Biochim. Biophys. Acta, 1842, 1658-1667.
[Hickmann 2015] Hickmann, F.H.; Cecatto, C.; Kleemann, D.; Monteiro, W.O.; Castilho, R.F.; Amaral, A.U.; Wajner, M. Uncoupling, metabolic inhibition and induction of mitochondrial permeability transition in rat liver mitochondria caused by the major long-chain hydroxyl monocarboxylic fatty acids accumulating in LCHAD deficiency (2015), Biochim. Biophys. Acta, 1847, 620-628.
[Malvagia 2015] Malvagia, S.; Haynes, C.A.; Grisotto, L.; Ombrone, D.; Funghini, S.; Moretti, E.; McGreevy, K.S.; Biggeri, A.; Guerrini, R.; Yahyaoui, R.; Garg, U.; Seeterlin, M.; Chace, D.; De Jesus, V.R.; la Marca, G. Heptadecanoylcarnitine (C17) a novel candidate biomarker for newborn screening of propionic and methylmalonic acidemias (2015), Clin. Chim. Acta, 450, 342-348.
[Cecatto 2015] Cecatto, C.; Hickmann, F.H.; Rodrigues, M.D.; Amaral, A.U.; Wajner, M. Deregulation of mitochondrial functions provoked by long-chain fatty acid accumulating in long-chain 3-hydroxyacyl-CoA dehydrogenase and mitochondrial permeability transition deficiencies in rat heart - mitochondrial permeability transition pore opening as a potential contributing pathomechanism of cardiac alterations in these disorders (2015), FEBS J., 282, 4714-4726.
[Polinati 2015] Polinati, P.P.; Ilmarinen, T.; Trokovic, R.; Hyotylainen, T.; Otonkoski, T.; Suomalainen, A.; Skottman, H.; Tyni, T. Patient-specific induced pluripotent stem cell-derived RPE cells: understanding the pathogenesis of retinopathy in long-chain 3-hydroxyacyl-CoA dehydrogenase deficiency (2015), Invest. Ophthalmol. Vis. Sci., 56, 3371-3382.
[Tonin 2013] Tonin, A.; Amaral, A.; Busanello, E.; Grings, M.; Castilho, R.; Wajner, M. Long-chain 3-hydroxy fatty acids accumulating in long-chain 3-hydroxyacyl-CoA dehydrogenase and mitochondrial trifunctional protein deficiencies uncouple oxidative phosphorylation in heart mitochondria (2013), J. Bioenerg. Biomembr., 45, 47-57.
[Haglind 2015] Haglind, C.; Nordenstroem, A.; Ask, S.; von Doebeln, U.; Gustafsson, J.; Stenlid, M. Increased and early lipolysis in children with long-chain 3-hydroxyacyl-CoA dehydrogenase (LCHAD) deficiency during fast (2015), J. Inherit. Metab. Dis., 38, 315-322.
[Erdol 2016] Erdol, S.; Ture, M.; Baytan, B.; Yakut, T.; Saglam, H. An unusual case of LCHAD deficiency presenting with a clinical picture of hemophagocytic lymphohistiocytosis: secondary HLH or coincidence? (2016), J. Pediatr. Hematol. Oncol., 38, 661-662.
[Anderson 2013] Anderson, S.; Brooks, S.S. When the usual symptoms become an unusual diagnosis: a case report of trifunctional protein complex (2013), Neonatal Netw., 32, 262-273.
[Cecatto 2016] Cecatto, C.; Godoy, K.d.o.s..S.; da Silva, J.C.; Amaral, A.U.; Wajner, M. Disturbance of mitochondrial functions provoked by the major long-chain 3-hydroxylated fatty acids accumulating in MTP and LCHAD deficiencies in skeletal muscle (2016), Toxicol. In Vitro, 36, 1-9.
[Han 2015] Han, Y.; Yang, Z.; Ding, X.; Yu, H.; Yi, Y. Expression of long chain fatty acid oxidase in maternal and fetal tissues in preeclampsia-like mouse model in mid-gestation (2015), Zhonghua Yi Xue Za Zhi, 95, 26-29.
[Stinton 2021] Stinton, C.; Fraser, H.; Geppert, J.; Johnson, R.; Connock, M.; Johnson, S.; Clarke, A.; Taylor-Phillips, S. Newborn screening for long-chain 3-hydroxyacyl-CoA dehydrogenase and mitochondrial trifunctional protein deficiencies using acylcarnitines measurement in dried blood spots - a systematic review of test accuracy (2021), Front. Pediatr., 9, 606194 .
[Khare 2020] Khare, T.; Khare, S.; Angdisen, J.J.; Zhang, Q.; Stuckel, A.; Mooney, B.P.; Ridenhour, S.E.; Gitan, R.S.; Hammoud, G.M.; Ibdah, J.A. Defects in long-chain 3-hydroxy acyl-CoA dehydrogenase lead to hepatocellular carcinoma A novel etiology of hepatocellular carcinoma (2020), Int. J. Cancer, 147, 1461-1473 .